Curated chemical-gene interactions, Comparative Toxicogenomics Database
Organism: Salmo salar

The compound results in increased expression of mRNA:
- ACOX1, CYP1A, GPX3, GSTP1, HSPA8, PPARA, PPARG (PMID 18424238)
- CEBPD, PDIA3, SOD2 (PMID 19747560)

The compound affects the expression of mRNA:
- ATP1A1B (PMID 18424238)

The compound results in decreased expression of mRNA:
- CASP3 (PMID 18424238)

Compound: perfluorooctane sulfonic acid (MeSH C076994)
